fischerin biosynthetic gene cluster (FunBGCs FBGC00511)

Organism: Aspergillus carbonarius NRRL 346
Core enzymes: PKS-NRPS

Genes, in cluster order
- finA (WCQ76520.1; 340 aa, +): short-chain dehydrogenase/reductase FinA
- finB (WCQ76521.1; 780 aa, -): transcription factor FinB
- finC (WCQ76522.1; 370 aa, -): trans-acting enoylreductase FinC
- finD (WCQ76523.1; 4095 aa, +): polyketide synthase-nonribosomal peptide synthetase FinD
- finE (WCQ76524.1; 509 aa, -): cytochrome P450 monooxygenase FinE
- finI (WCQ76525.1; 402 aa, +): SAM-dependent Diels-Alderase FinI
- finF (WCQ76526.1; 731 aa, -): transcription factor FinF
- finG (WCQ76527.1; 441 aa, +): major facilitator superfamily transporter FinG
- finH (WCQ76528.1; 662 aa, -): NADH-dependent flavin oxidoreductase FinH
- finJ (WCQ76529.1; 535 aa, +): cytochrome P450 monooxygenase FinJ

References: PMID 36723171, doi:10.1021/jacs.2c12854